EC 4.2.3.44: isopimara-7,15-diene synthase (BRENDA)
Reaction: (+)-copalyl diphosphate = isopimara-7,15-diene + diphosphate
Class: Lyases > Carbon-oxygen lyases > Acting on phosphates
Synonyms: PaTPS-Iso
KEGG pathways: Biosynthesis of secondary metabolites; Diterpenoid biosynthesis
MetaCyc pathways: isopimaric acid biosynthesis

Protein:
- A0A8B0RHM8 (cv. Huhao 1); Artemisia annua [Chen 2021]
- A0A8F6T6B3 (plants are collected from the Yaowang Mountain in Guangzhou University of Chinese Medicine (113°E, 23°N) on April 2019); Isodon lophanthoides var. gerardianus [Yang 2021]
- KSL6 (A0A1Z3GCD1); Isodon rubescens [Jin 2017]
- TPS-ISO (Q675L5); Picea abies [Gnanasekaran 2015]
- TPS-ISO (Q675L5) (L. Karst); Picea abies [Martin 2004]

Reaction and mechanism:
- (+)-copalyl diphosphate = isopimara-7,15-diene + diphosphate (proposed reaction scheme); Picea abies [Martin 2004]

Natural substrates and products:
- (+)-copalyl diphosphate -> isopimara-7,15-diene + diphosphate; Isodon rubescens, Picea abies, Artemisia annua [Jin 2017, Gnanasekaran 2015, Chen 2021]

Substrates and products:
- GC-MS analysis of compounds; Isodon rubescens [Jin 2017]
- diterpene profiling of plant tissues (root periderms, root cortexes and xylems, stems and leaves) and compound identification by GC-MS analysis; Isodon lophanthoides var. gerardianus [Yang 2021]
- the bifunctional diterpene synthase isopimara-7,15-diene synthase (diTPS-ISO) catalyzes the cyclization of geranylgeranyl diphosphate to (+)-copalyl diphosphate (cf. EC 5.5.1.12) and the formation of isopimara-7,15-diene from (+)-copalyl diphosphate. Compound identification and quantification by GC-MS analysis; Picea abies [Gnanasekaran 2015]
- (+)-copalyl diphosphate -> isopimara-7,15-diene + diphosphate; Isodon lophanthoides var. gerardianus [Yang 2021]
- copalyl diphosphate -> isopimara-7,15-diene + diphosphate (proposed reaction scheme); Picea abies [Martin 2004]

Metals and ions:
- Mg2+ (required); Isodon rubescens, Picea abies [Jin 2017, Gnanasekaran 2015]

Function:
- the hydrophobicity and the size of amino acid 513 play an important role in determining the addition of water by IlKSL5. To identify the amino acid residue controlling the water addition of enzyme IlKSL5, homology-based structure models of IlKSL5 are created using the crystal structure of abietadiene synthase from Abies grandis (PDB ID 3S9V) as template; Isodon lophanthoides var. gerardianus [Yang 2021]
- evolution (IrKSL3 and IrKSL6 have the gammabetaalpha tridomain structure, as these proteins tend to possess the bidomain structure of IrKSL1, highlighting the evolutionary history of KSL gene domain loss and further elucidating chemical diversity evolution from a macroevolutionary stance in Lamiaceae. Identified IrCPS4 is predicted to be involved in oridonin biosynthesis, three KSL genes are involved in ent-CPP interactions, and a normal-CPP mediated miltiradiene and isopimaradiene biosynthesis pathway. The three KSL genes bearing different domain structures are involved in the normal-CPP mediated biosynthesis. The tridomain enzymes (IrKSL3 and IrKSL6) belong to an ancestral KSL clade that has the loss of g domain, a widespread occurrence in the Lamiaceae. Evolutionary origin of the gamma-domain loss); Isodon rubescens [Jin 2017]
- evolution (the enzyme belongs to the class I diterpene synthases (DiTPSs). Phylogenetic tree, joining trees of Isodon lophanthoides diTPSs with known class II and class I enzymes based on aligned protein sequences, overview. IlKSL5 belongs to a sub-clade involved in specialized metabolism); Isodon lophanthoides var. gerardianus [Yang 2021]
- malfunction (the Ile and Val mutants with relatively large aliphatic side chains may change the substrate conformation and shield the carbocation of the pimar-15-en-8-yl+ intermediate, thus preventing the addition of a water molecule. By contrast, Ala and other small and/or hydrophilic residues, e.g. Ser and Thr may allow the contact between the pimar-15-en-8-yl+ intermediate and a water molecule, leading to the carbocation neutralization through the addition of a water molecule to form nezukol. In addition, mutation of IrTPS Ala 523 that corresponds to IlKSL5 A513 to Ile shows the same effect by altering product from nezukol to isopimar-7,15-diene); Isodon lophanthoides var. gerardianus [Yang 2021]
- metabolism (a complex repertoire of diterpenoids is found in Artemisia annua with important roles in glandular trichome (GT) formation, artemisinin accumulation and stress resilience. Metabolic engineering of diterpenoids simultaneously increases the artemisinin yield and stress resistance. Transcriptome and metabolic profiling suggests that bioactive gibberellins (GAs) GA4/GA1 promote GT formation. Protein-protein interactions (PPIs) between AaKSL1 and AaCPS2 in the plastids highlighted their potential functions in modulating metabolic flux to gibberellins (GAs) or ent-isopimara-7,15-diene-derived metabolites (IDMs) through metabolic engineering); Artemisia annua [Chen 2021]
- metabolism (biosynthetic pathway of specialized and general metabolism of diterpenoids in medicinal plant Isodon lophanthoides var. gerardiana, overview. Diverse diTPSs producing distinct diterpene scaffolds form the foundation of the diterpene chemical diversity. Diterpene scaffolds are further modified by P450s and other modification enzymes); Isodon lophanthoides var. gerardianus [Yang 2021]
- metabolism (ent-kaurene diterpenoids are the largest group of known Isodon diterpenoids, five copalyl diphosphate synthase (CPS) and six kaurene synthase-like (KSL) genes are identified by transcriptome profiling of Isodon rubescens leaves. IrKSL6 reacts with normal-CP, synthesized by (+)-copalyl diphosphate synthases IrCPS1 or IrCPS2 (EC 5.5.1.12) to produce isopimaradiene. Enzyme IrKSL2 generates a product with identical EI mass spectrum to isopimaradiene (isopimara-7,15-diene), from ent-copalyl diphosphate); Isodon rubescens [Jin 2017]
- metabolism (the bifunctional diterpene synthase, isopimara-7,15-diene synthase (diTPS-ISO) and a multifunctional cytochrome P450, CYP720B4 perform the biosynthesis of isopimaric acid. The diterpene synthase converts geranylgeranyl diphosphate (GGPP) to the tricyclic diterpene isopimara-7,15-diene (isopimaradiene) via formation of (+)-copalyl diphosphate. In three subsequent oxygenation reactions, the endoplasmic reticulum-associated enzyme CYP720B4 catalyzes the conversion of isopimaradiene into isopimaric acid, pathway overview); Picea abies [Gnanasekaran 2015]
- physiological function (enzymes from diTPS class II and class I, AaCPS2 and AaKSL1, respectively, interact and function in specialized diterpenoid metabolism as a defense against stress. AaKSL1 converts ent-copalyl diphosphate (ent-CPP) into ent-isopimara-7,15-diene. Simultaneous overexpression of AaCPS2 and AaKSL1 may increase gibberellic acid and ent-isopimara-7,15-diene-derived metabolite (IDM) biosynthesis at the same time. Antifungal activity of ent-isopimara-7,15-diene-derived metabolites against Fusarium oxysporum); Artemisia annua [Chen 2021]
- physiological function (the chloroplastidic bifunctional diterpene synthase, isopimara-7,15-diene synthase (diTPS-ISO) from Picea abies and a cytosolic multifunctional cytochrome P450 (CYP720B4, UniProt ID E5FA70) from Picea sitchensis, which is associated to the endoplasmic reticulum. The diterpene synthase diTPS-ISO also converts geranylgeranyl diphosphate (GGPP) to the tricyclic diterpene isopimara-7,15-diene (isopimaradiene)); Picea abies [Gnanasekaran 2015]

Expression:
- up-regulated (methyljasmonate induces AaKSL1 enzyme expression); Artemisia annua [Chen 2021]

Localisation:
- chloroplast; Picea abies, Artemisia annua [Gnanasekaran 2015, Chen 2021]

Source tissue:
- ent-isopimara-7,15-diene synthase AaKSL1 is widely expressed in leaves, stems, and roots. Ent-isopimara-7,15-diene accumulates in both leaves and roots, metabolite analysis; Artemisia annua [Chen 2021]
- leaf; Isodon rubescens, Picea abies, Artemisia annua, Isodon lophanthoides var. gerardianus [Jin 2017, Gnanasekaran 2015, Chen 2021, Yang 2021]
- root; Artemisia annua, Isodon lophanthoides var. gerardianus [Chen 2021, Yang 2021]
- stem; Artemisia annua, Isodon lophanthoides var. gerardianus [Chen 2021, Yang 2021]

Variants:
- the hydrophobicity and the size of amino acid 513 play an important role in determining the addition of water by IlKSL5. The Ile and Val mutants with relatively large aliphatic side chains may change the substrate conformation and shield the carbocation of the pimar-15-en-8-yl+ intermediate, thus preventing the addition of a water molecule. By contrast, Ala and other small and/or hydrophilic residues, e.g. Ser and Thr may allow the contact between the pimar-15-en-8-yl+ intermediate and a water molecule, leading to the carbocation neutralization through the addition of a water molecule to form nezukol. In addition, mutation of IrTPS Ala 523 that corresponds to IlKSL5 A513 to Ile shows the same effect by altering product form nezukol to isopimar-7,15-diene. Product comparison with the parallel product of a monofunctional isopimara-7,15-diene synthase from Pinus contorta (PcmISO1); Isodon lophanthoides var. gerardianus [Yang 2021]
- transient heterologous expression of the isopimaric acid pathway in Nicotiana benthamiana. Expressing DXS and GGPPs from Plectranthus barbatus in Nicotiana benthamiana are efficient in boosting diterpenoid levels compared to coexpression of the Nicotiana endogenous DXS and GGPPs genes, which have no effect on boosting diterpenoid level. Pigment analysis of infiltrated leaves, overview; Picea abies [Gnanasekaran 2015]
- A513I (site-directed mutagenesis, substitution of A513 with Ile completely alters the product from nezukol to isopimara-7,15-diene); Isodon lophanthoides var. gerardianus [Yang 2021]
- A513S (site-directed mutagenesis, mutant IlKSL5A513S mutant predominantly produces nezukol, like the wild-type enzyme); Isodon lophanthoides var. gerardianus [Yang 2021]
- A513T (site-directed mutagenesis, mutant IlKSL5A513T produces a mixture of nezukol and isopimara-7,15-diene); Isodon lophanthoides var. gerardianus [Yang 2021]
- A513V (site-directed mutagenesis, mutant IlKSL5A513V produces predominantly isopimar-7,15-diene with trace amount of nezukol); Isodon lophanthoides var. gerardianus [Yang 2021]

pH optimum:
- 8 (assay at); Isodon rubescens [Jin 2017]

Temperature optimum:
- 30 °C (assay at); Isodon rubescens [Jin 2017]

pI:
- 5.8 (calculated from sequence); Picea abies [Martin 2004]

Cloning:
- DNA and amino acid sequence determination and analysis, phylogenetic analysis, recombinant expression of wild-type and mutant enzymes in Saccharomyces cerevisiae strain YS100, subcloning in Escherichia coli strain TOP10, transient heterologous expression of wild-type and mutant enzymes in Nicotiana benthaminana via transfection with Agrobacterium tumefaciens strain LBA4404, quantitative RT-PCR enzyme expression analysis; Isodon lophanthoides var. gerardianus [Yang 2021]
- expression in Escherichia coli; Picea abies [Martin 2004]
- functional expression of Picea abies isopimara-7,15-diene synthase (diTPS-ISO) in Nicotiana benthamiana leaves via Agrobacterium tumefaciens transfection method, coexpression with a multifunctional cytochrome P450 (CYP720B4) from Picea sitchensis, subcloning in Escherichia coli strain NEB10beta; Picea abies [Gnanasekaran 2015]
- gene KSL6, DNA and amino acid sequence determination and analysis, sequence comparisons and phylogenetic analysis, recombinant expression of His-tagged codon-optimized KSL6 in Escherichia coli strain Tuner(DE3); Isodon rubescens [Jin 2017]
- transient heterologous expression of the enzyme in Nicotiana benthaminana via transfection with Agrobacterium strain GV3101 quantitative real-time PCR enzyme expression analysis; Artemisia annua [Chen 2021]

Purification:
- recombinant His-tagged KSL6 from Escherichia coli strain Tuner(DE3) by nickel affinity chromatography; Isodon rubescens [Jin 2017]

Names used:
- cf. EC 5.5.1.12; Picea abies [Gnanasekaran 2015]
- see also EC 4.2.3.183; Isodon lophanthoides var. gerardianus [Yang 2021]
- AaKSL1; Artemisia annua [Chen 2021]
- diTPS-ISO; Picea abies [Gnanasekaran 2015]
- ent-isopimara-7,15-diene synthase; Artemisia annua [Chen 2021]
- IlKSL5; Isodon lophanthoides var. gerardianus [Yang 2021]
- IrKSL6; Isodon rubescens [Jin 2017]
- isopimara-7, 15-diene synthase; Picea abies [Gnanasekaran 2015]
- kaurene synthase 6; Isodon rubescens [Jin 2017]
- kaurene synthase-like 5; Isodon lophanthoides var. gerardianus [Yang 2021]
- KSL1; Artemisia annua [Chen 2021]
- KSL6; Isodon rubescens [Jin 2017]
- PaTPS-Iso; Picea abies [Martin 2004]

References:
[Martin 2004] Martin, D.M.; Faeldt, J.; Bohlmann, J. Functional characterization of nine Norway spruce TPS genes and evolution of gymnosperm terpene synthases of the TPS-d subfamily (2004), Plant Physiol., 135, 1908-1927.
[Jin 2017] Jin, B.; Cui, G.; Guo, J.; Tang, J.; Duan, L.; Lin, H.; Shen, Y.; Chen, T.; Zhang, H.; Huang, L. Functional diversification of kaurene synthase-like genes in Isodon rubescens (2017), Plant Physiol., 174, 943-955 .
[Gnanasekaran 2015] Gnanasekaran, T.; Vavitsas, K.; Andersen-Ranberg, J.; Nielsen, A.Z.; Olsen, C.E.; Hamberger, B.; Jensen, P.E. Heterologous expression of the isopimaric acid pathway in Nicotiana benthamiana and the effect of N-terminal modifications of the involved cytochrome P450 enzyme (2015), J. Biol. Eng., 9, 24 .
[Chen 2021] Chen, R.; Bu, Y.; Ren, J.; Pelot, K.; Hu, X.; Diao, Y.; Chen, W.; Zerbe, P.; Zhang, L. Discovery and modulation of diterpenoid metabolism improves glandular trichome formation, artemisinin production and stress resilience in Artemisia annua (2021), New Phytol., 230, 2387-2403.
[Yang 2021] Yang, R.; Du, Z.; Qiu, T.; Sun, J.; Shen, Y.; Huang, L. Discovery and functional characterization of a diverse diterpene synthase family in the medicinal herb Isodon lophanthoides var. gerardiana (2021), Plant Cell Physiol., 62, 1423-1435.